harpagoside
Homo sapiens, Comparative Toxicogenomics Database, MeSH C033249

Harpagoside results in increased expression of mRNA:
- CNR2 (PMID 35455454)

Harpagoside results in decreased expression of mRNA:
- MMP13 (PMID 35455454)

Interactions in context:
- harpagoside inhibits the reaction [[TNF protein co-treated with IFNG protein] results in increased secretion of CCL5 protein] (PMID 22411727)
- [caryophyllene co-treated with humulene co-treated with Eugenol co-treated with harpagoside] results in increased expression of CNR2 mRNA (PMID 35455454)
- [caryophyllene co-treated with humulene co-treated with Eugenol co-treated with harpagoside] results in decreased expression of MMP13 mRNA (PMID 35455454)

Effects on cell and tissue processes:
- [sodium arsenite affects lipid metabolic process] which results in increased abundance of harpagoside, in Hep G2 Cells (PMID 38734222)
- harpagoside inhibits the reaction [[[TNF protein co-treated with IFNG protein] results in increased positive regulation of cytokine production involved in inflammatory response] which results in increased secretion of CCL5 protein], in Bronchi, Epithelial Cells, Cell Line (PMID 22411727)
